Organism: Homo sapiens
Source: CORUM
Cell line: HEK 293T cells
Purification: anti tag coimmunoprecipitation
Reference: PMID 10485843

Subunits (2):
- SKI (SKI proto-oncogene): Ski oncogene
- SMAD2 (SMAD family member 2): Mothers against decapentaplegic homolog 2

Complex: SKI-SMAD2 complex
Smad proteins are the DNA-binding partners of Ski. Ski represses TGF(beta)-induced and SMAD-dependent transcriptional activation (PMID:10485843). IT is suggested that Ski negatively regulates TGF-beta signaling by replacing CBP in R-Smad complexes. (PMID:17283070)
Synonyms: SKI-SMAD2 hexameric complex
Functions: DNA binding; nucleus; transforming growth factor beta receptor signaling pathway; negative regulation of DNA-templated transcription; SMAD protein signal transduction
